phosphoglucose isomerase (Glucose-6-phosphate isomerase, pgi, UniProt P0A6T1)

Organism: Escherichia coli K-12
EC: 5.3.1.9
Copies in the complex: 2

Function:
Involved in glucose-6-phosphate isomerase activity. D-glucose 6-phosphate = D-fructose 6- phosphate.

Reactions catalysed:
β-D-Glucose 6-phosphate <=> β-D-fructofuranose 6-phosphate